LptDE outer membrane translocon complex
Organism: Escherichia coli K-12
Complex Portal accession: CPX-1093
Also called: LptDE translocon complex; lptDE LPS outer membrane transporter complex
Assembly: Heterodimer

Required for the assembly of the dense outer membrane coating of lipopolysaccharides( LPS) required by Gram-negative bacteria to protect themselves from chemical stressors. Part of a seven-subunit assembly that spans the cellular envelope. Inserts LPS laterally into the outer leaflet of the outer membrane where it is dispersed across the extracellular surface.A lateral gate in the beta-barrel of LptD allows LPS to proceed to the outer leaflet of the outer membrane. The specific disulfide bond configuration of the lptDE heterodimer restricts the size of the lateral gate on the periplasmic side, and may prevent incorrect insertion of LPS into the inner leaflet of the outer membrane. lptE is embedded into the lptD lumen, thus potentially preserving membrane impermeability.

Properties: The C-terminal domain of LptD forms 26 antiparallel beta-strands arranged in a distinctive kidney shape, the N-terminal domain consists of two sheets of 11 antiparallel beta-strands exhibiting a beta-jellyroll fold. Three quarters of LptE is located in the lumen of LptD, and the remainder is positioned on the periplasmic face of the barrel.

Gene Ontology: cell outer membrane (GO:0009279); lipopolysaccharide transport (GO:0015920); Gram-negative-bacterium-type cell outer membrane assembly (GO:0043165); lipopolysaccharide binding (GO:0001530)

Components:
- lptE (LPS-assembly lipoprotein LptE, UniProt P0ADC1), 1 copy
- lptD (LPS-assembly protein LptD, UniProt P31554), 1 copy

PDB structures: 4rhb
Evidence: physical interaction evidence used in manual assertion (ECO:0000353); intact:EBI-15907117
References: PMID 26370939, PMID 30201863